FSCN1: innate immunity interactions
Curated in InnateDB. Organism: Homo sapiens.

- FSCN1 interacts with ACTA1 (physical association; FSCN1 dna). cosedimentation in solution, PMID 8999969
- MAP1LC3A interacts with FSCN1 (physical association; FSCN1 dna). anti bait coimmunoprecipitation, epithelial cell, cervical cancer cell line, PMID 24244012; pull down, PMID 24244012
- NFKB1 interacts with FSCN1 (physical association; FSCN1 dna). chromatin immunoprecipitation assay, gastric adenocarcinoma cell line, PMID 24527098
- Phosphorylation of FSCN1 by PRKCD (phosphorylation reaction; PRKCD as enzyme, FSCN1 as enzyme target; FSCN1 dna). unspecified method, epithelial cell, cervical cancer cell line, PMID 8647875; protein kinase assay, PMID 8999969
- STAT3 interacts with FSCN1 (physical association; FSCN1 dna). chromatin immunoprecipitation assay, gastric adenocarcinoma cell line, PMID 24527098